Bmp2k: innate immunity interactions
Curated in InnateDB. Organism: Mus musculus.

Rela (p65) physically associates with the Bmp2k enhancer (physical association; Bmp2k DNA). chromatin immunoprecipitation assay, macrophage, bone marrow, PMID 23932714